Pathway: Toxoplasmosis - Homo sapiens (human)
KEGG pathway hsa05145
Organism: Homo sapiens (human) (Eukaryotes > Animals > Mammals > Primates)
Class: Human Diseases > Infectious disease: parasitic

Toxoplasma gondii is an obligate intracellular parasite that is prevalent worldwide. The tachyzoite form acquired by oral ingestion downmodulates proinflammatory signaling pathways via various mechanisms. During early infection, nuclear translocation of NFkB is temporally blocked and p38 MAPK phosphorylation is prevented, suppressing IL-12 production. Another pathway for IL-12 induction occurs through CCR5 dependent pathway, but parasitic induction of an eicosanoid LXA4 contributes to the downregulation of IL-12. Direct activation of STAT3 by the parasite enhance anti-inflammatory function of IL-10 and TGF beta. T. gondii can cause lifelong chronic infection by establishing an anti-apoptotic environment through induction of bcl-2 or IAPs and by redirecting LDL-mediated cholesterol transport to scavenge nutrients from the host.

Interactions and regulation
Key: -> activation, -| inhibition, => induced expression, =| repressed expression, --- binding, -+- dissociation, ..> indirect effect, -/- lost interaction, ... state change.
IFNG --- IFNGR1/IFNGR2
IFNGR1/IFNGR2 --- JAK1/JAK2
JAK1/JAK2 -> STAT1 (phosphorylation)
STAT1 -> CIITA
STAT1 => IRGM; NOS2
CIITA => HLA-DMA group (HLA-DMA, HLA-DMB, HLA-DOA, HLA-DOB, HLA-DPA1, HLA-DPB1, HLA-DQA1, HLA-DQA2, HLA-DQB1, HLA-DQB2, HLA-DRA, HLA-DRB1, HLA-DRB3, HLA-DRB4, HLA-DRB5)
LY96 --- TLR4
TLR4 -> MYD88
MYD88 -> IRAK1/IRAK4
IRAK1/IRAK4 -> TRAF6
TRAF6 -> the complex of TAB1/TAB2 + MAP3K7
SOCS1 -| JAK1/JAK2 (binding/association)
LAMC3 group (LAMC3, LAMB4, LAMA1, LAMA2, LAMA3, LAMA4, LAMA5, LAMB1, LAMB2, LAMB3, LAMC1, LAMC2) --- ITGA6/ITGB1
HSPA1A group (HSPA1A, HSPA1B, HSPA1L, HSPA6, HSPA8) --- TLR2
TLR2 -> MYD88
MAP3K7 -> MAP2K3/MAP2K6; CHUK/IKBKB/IKBKG (phosphorylation)
MAP3K7 -> MAPK8/MAPK9/MAPK10; MAPK1/MAPK3 (phosphorylation, indirect effect)
MAP2K3/MAP2K6 -> MAPK14 group (MAPK14, MAPK11, MAPK13, MAPK12) (phosphorylation)
CHUK/IKBKB/IKBKG phosphorylates NFKBIA/NFKBIB
NFKBIA/NFKBIB -+- NFKB1/RELA
NFKB1/RELA => NOS2; IL12A/IL12B; TNF; BCL2/BCL2L1; BIRC2 group (BIRC2, BIRC3, XIAP, BIRC7)
BIRC2 group -| CASP9; CASP3
CASP9 -> CASP3
TNF --- TNFRSF1A
TNFRSF1A -> CASP8 (indirect effect)
CASP8 -> CASP3
CD40LG --- CD40
CD40 => IL12A/IL12B (indirect effect)
GNAI1 group (GNAI1, GNAI2, GNAI3, GNAO1) -> PIK3R6/PIK3R5/PIK3CG (indirect effect)
PIK3R6/PIK3R5/PIK3CG -> PDPK1 via Phosphatidylinositol-3,4,5-trisphosphate
PDPK1 -> AKT3/AKT1/AKT2 (phosphorylation)
AKT3/AKT1/AKT2 -| BAD (phosphorylation)
CYCS -> CASP9
PPIF -> CCR5
CCR5 -> GNAI1 group
GNAI1 group => IL12A/IL12B (indirect effect)
ALOX5 is linked to Lipoxin A4 (relation type not given)
IL10 --- IL10RA/IL10RB
IL10RA/IL10RB --- JAK1/TYK2
JAK1/TYK2 -> STAT3 (phosphorylation)
STAT3 =| IL12A/IL12B (indirect effect)

Genes
AKT3 (10000): AKT serine/threonine kinase 3 [K04456; EC 2.7.11.1]
PPIF (10105): peptidylprolyl isomerase F [K09565; EC 5.2.1.8]
LAMC3 (10319): laminin subunit gamma 3 [K06247]
TAB1 (10454): TGF-beta activated kinase 1 (MAP3K7) binding protein 1 [K04403]
CHUK (1147): component of inhibitor of nuclear factor kappa B kinase complex [K04467; EC 2.7.11.10]
CCR5 (1234): C-C motif chemokine receptor 5 [K04180]
MAPK14 (1432): mitogen-activated protein kinase 14 [K04441; EC 2.7.11.24]
PIK3R6 (146850): phosphoinositide-3-kinase regulatory subunit 6 [K21290]
AKT1 (207): AKT serine/threonine kinase 1 [K04456; EC 2.7.11.1]
AKT2 (208): AKT serine/threonine kinase 2 [K04456; EC 2.7.11.1]
LAMB4 (22798): laminin subunit beta 4 [K06245]
TAB2 (23118): TGF-beta activated kinase 1 (MAP3K7) binding protein 2 [K04404]
PIK3R5 (23533): phosphoinositide-3-kinase regulatory subunit 5 [K21290]
LY96 (23643): lymphocyte antigen 96 [K05400]
ALOX5 (240): arachidonate 5-lipoxygenase [K00461; EC 1.13.11.34]
GNAI1 (2770): G protein subunit alpha i1 [K04630]
GNAI2 (2771): G protein subunit alpha i2 [K04630]
GNAI3 (2773): G protein subunit alpha i3 [K04630]
GNAO1 (2775): G protein subunit alpha o1 [K04534]
LAMA1 (284217): laminin subunit alpha 1 [K05637]
HLA-DMA (3108): major histocompatibility complex, class II, DM alpha [K06752]
HLA-DMB (3109): major histocompatibility complex, class II, DM beta [K06752]
HLA-DOA (3111): major histocompatibility complex, class II, DO alpha [K06752]
HLA-DOB (3112): major histocompatibility complex, class II, DO beta [K06752]
HLA-DPA1 (3113): major histocompatibility complex, class II, DP alpha 1 [K06752]
HLA-DPB1 (3115): major histocompatibility complex, class II, DP beta 1 [K06752]
HLA-DQA1 (3117): major histocompatibility complex, class II, DQ alpha 1 [K06752]
HLA-DQA2 (3118): major histocompatibility complex, class II, DQ alpha 2 [K06752]
HLA-DQB1 (3119): major histocompatibility complex, class II, DQ beta 1 [K06752]
HLA-DQB2 (3120): major histocompatibility complex, class II, DQ beta 2 [K06752]
HLA-DRA (3122): major histocompatibility complex, class II, DR alpha [K06752]
HLA-DRB1 (3123): major histocompatibility complex, class II, DR beta 1 [K06752]
HLA-DRB3 (3125): major histocompatibility complex, class II, DR beta 3 [K06752]
HLA-DRB4 (3126): major histocompatibility complex, class II, DR beta 4 [K06752]
HLA-DRB5 (3127): major histocompatibility complex, class II, DR beta 5 [K06752]
BIRC2 (329): baculoviral IAP repeat containing 2 [K16060]
BIRC3 (330): baculoviral IAP repeat containing 3 [K16060]
HSPA1A (3303): heat shock protein family A (Hsp70) member 1A [K03283]
HSPA1B (3304): heat shock protein family A (Hsp70) member 1B [K03283]
HSPA1L (3305): heat shock protein family A (Hsp70) member 1 like [K03283]
XIAP (331): X-linked inhibitor of apoptosis [K04725; EC 2.3.2.27]
HSPA6 (3310): heat shock protein family A (Hsp70) member 6 [K03283]
HSPA8 (3312): heat shock protein family A (Hsp70) member 8 [K03283]
IRGM (345611): immunity related GTPase M [K14139; EC 3.6.5.-]
IFNG (3458): interferon gamma [K04687]
IFNGR1 (3459): interferon gamma receptor 1 [K05132]
IFNGR2 (3460): interferon gamma receptor 2 [K05133]
IKBKB (3551): inhibitor of nuclear factor kappa B kinase subunit beta [K07209; EC 2.7.11.10]
IL10 (3586): interleukin 10 [K05443]
IL10RA (3587): interleukin 10 receptor subunit alpha [K05134]
IL10RB (3588): interleukin 10 receptor subunit beta [K05135]
IL12A (3592): interleukin 12A [K05406]
IL12B (3593): interleukin 12B [K05425]
IRAK1 (3654): interleukin 1 receptor associated kinase 1 [K04730; EC 2.7.11.1]
ITGA6 (3655): integrin subunit alpha 6 [K06485]
ITGB1 (3688): integrin subunit beta 1 [K05719]
JAK1 (3716): Janus kinase 1 [K11217; EC 2.7.10.2]
JAK2 (3717): Janus kinase 2 [K04447; EC 2.7.10.2]
LAMA2 (3908): laminin subunit alpha 2 [K05637]
LAMA3 (3909): laminin subunit alpha 3 [K06240]
LAMA4 (3910): laminin subunit alpha 4 [K06241]
LAMA5 (3911): laminin subunit alpha 5 [K06240]
LAMB1 (3912): laminin subunit beta 1 [K05636]
LAMB2 (3913): laminin subunit beta 2 [K06243]
LAMB3 (3914): laminin subunit beta 3 [K06244]
LAMC1 (3915): laminin subunit gamma 1 [K05635]
LAMC2 (3918): laminin subunit gamma 2 [K06246]
LDLR (3949): low density lipoprotein receptor [K12473]
CIITA (4261): class II major histocompatibility complex transactivator [K08060; EC 2.7.11.1]
MYD88 (4615): MYD88 innate immune signal transduction adaptor [K04729]
NFKB1 (4790): nuclear factor kappa B subunit 1 [K02580]
NFKBIA (4792): NFKB inhibitor alpha [K04734]
NFKBIB (4793): NFKB inhibitor beta [K02581]
NOS2 (4843): nitric oxide synthase 2 [K13241; EC 1.14.13.39]
IRAK4 (51135): interleukin 1 receptor associated kinase 4 [K04733; EC 2.7.11.1]
PDPK1 (5170): 3-phosphoinositide dependent protein kinase 1 [K06276; EC 2.7.11.1]
PIK3CG (5294): phosphatidylinositol-4,5-bisphosphate 3-kinase catalytic subunit gamma [K21289; EC 2.7.1.153]
CYCS (54205): cytochrome c, somatic [K08738]
MAPK1 (5594): mitogen-activated protein kinase 1 [K04371; EC 2.7.11.24]
MAPK3 (5595): mitogen-activated protein kinase 3 [K04371; EC 2.7.11.24]
MAPK8 (5599): mitogen-activated protein kinase 8 [K04440; EC 2.7.11.24]
MAPK11 (5600): mitogen-activated protein kinase 11 [K04441; EC 2.7.11.24]
MAPK9 (5601): mitogen-activated protein kinase 9 [K04440; EC 2.7.11.24]
MAPK10 (5602): mitogen-activated protein kinase 10 [K04440; EC 2.7.11.24]
MAPK13 (5603): mitogen-activated protein kinase 13 [K04441; EC 2.7.11.24]
MAP2K3 (5606): mitogen-activated protein kinase kinase 3 [K04432; EC 2.7.12.2]
MAP2K6 (5608): mitogen-activated protein kinase kinase 6 [K04433; EC 2.7.12.2]
BAD (572): BCL2 associated agonist of cell death [K02158]
BCL2 (596): BCL2 apoptosis regulator [K02161]
RELA (5970): RELA proto-oncogene, NF-kB subunit [K04735]
BCL2L1 (598): BCL2 like 1 [K04570]
MAPK12 (6300): mitogen-activated protein kinase 12 [K04441; EC 2.7.11.24]
STAT1 (6772): signal transducer and activator of transcription 1 [K11220]
STAT3 (6774): signal transducer and activator of transcription 3 [K04692]
MAP3K7 (6885): mitogen-activated protein kinase kinase kinase 7 [K04427; EC 2.7.11.25]
TGFB1 (7040): transforming growth factor beta 1 [K13375]
TGFB2 (7042): transforming growth factor beta 2 [K13376]
TGFB3 (7043): transforming growth factor beta 3 [K13377]
TLR2 (7097): toll like receptor 2 [K10159]
TLR4 (7099): toll like receptor 4 [K10160]
TNF (7124): tumor necrosis factor [K03156]
TNFRSF1A (7132): TNF receptor superfamily member 1A [K03158]
TRAF6 (7189): TNF receptor associated factor 6 [K03175; EC 2.3.2.27]
TYK2 (7297): tyrosine kinase 2 [K11219; EC 2.7.10.2]
BIRC7 (79444): baculoviral IAP repeat containing 7 [K16061]
CASP3 (836): caspase 3 [K02187; EC 3.4.22.56]
CASP8 (841): caspase 8 [K04398; EC 3.4.22.61]
CASP9 (842): caspase 9 [K04399; EC 3.4.22.62]
IKBKG (8517): inhibitor of nuclear factor kappa B kinase regulatory subunit gamma [K07210]
SOCS1 (8651): suppressor of cytokine signaling 1 [K04694]
CD40 (958): CD40 molecule [K03160]
CD40LG (959): CD40 ligand [K03161]

Compounds on the reference map, across all species
Calcium cation; Phosphatidylinositol-3,4,5-trisphosphate; Lipoxin A4

Diseases
Toxoplasmosis (H00435)

Related pathways
Arachidonic acid metabolism; MAPK signaling pathway; Endocytosis; Apoptosis; Toll-like receptor signaling pathway; JAK-STAT signaling pathway

References
Denkers EY and Butcher BA. Sabotage and exploitation in macrophages parasitized by intracellular protozoans. Trends Parasitol 21:35-41 (2005) doi:10.1016/j.pt.2004.10.004
Denkers EY. From cells to signaling cascades: manipulation of innate immunity by Toxoplasma gondii. FEMS Immunol Med Microbiol 39:193-203 (2003) doi:10.1016/S0928-8244(03)00279-7
Pollard AM et al. The role of specific Toxoplasma gondii molecules in manipulation of innate immunity. Trends Parasitol 25:491-4 (2009) doi:10.1016/j.pt.2009.07.009
Leng J et al. Dysregulation of macrophage signal transduction by Toxoplasma gondii: past progress and recent advances. Parasite Immunol 31:717-28 (2009) doi:10.1111/j.1365-3024.2009.01122.x
Miller CM et al. The immunobiology of the innate response to Toxoplasma gondii. Int J Parasitol 39:23-39 (2009) doi:10.1016/j.ijpara.2008.08.002
Denkers EY et al. In the belly of the beast: subversion of macrophage proinflammatory signalling cascades during Toxoplasma gondii infection. Cell Microbiol 5:75-83 (2003) doi:10.1046/j.1462-5822.2003.00258.x
Gazzinelli RT and Denkers EY. Protozoan encounters with Toll-like receptor signalling pathways: implications for host parasitism. Nat Rev Immunol 6:895-906 (2006) doi:10.1038/nri1978
Lang C et al. Subversion of innate and adaptive immune responses by Toxoplasma gondii. Parasitol Res 100:191-203 (2007) doi:10.1007/s00436-006-0306-9
Blader IJ and Saeij JP. Communication between Toxoplasma gondii and its host: impact on parasite growth, development, immune evasion, and virulence. APMIS 117:458-76 (2009) doi:10.1111/j.1600-0463.2009.02453.x
Boothroyd JC and Dubremetz JF. Kiss and spit: the dual roles of Toxoplasma rhoptries. Nat Rev Microbiol 6:79-88 (2008) doi:10.1038/nrmicro1800
Denkers EY et al. Manipulation of mitogen-activated protein kinase/nuclear factor-kappaB-signaling cascades during intracellular Toxoplasma gondii infection. Immunol Rev 201:191-205 (2004) doi:10.1111/j.0105-2896.2004.00180.x
Yarovinsky F. Toll-like receptors and their role in host resistance to Toxoplasma gondii. Immunol Lett 119:17-21 (2008) doi:10.1016/j.imlet.2008.05.007
Coppens I and Joiner KA. Parasitehost cell interactions in toxoplasmosis: new avenues for intervention? Expert Rev Mol Med 2001:1-20 (2001) doi:10.1017/S1462399401002277
Aliberti J and Sher A. Role of G-protein-coupled signaling in the induction and regulation of dendritic cell function by Toxoplasma gondii. Microbes Infect 4:991-7 (2002) doi:10.1016/S1286-4579(02)01618-0
Sher A et al. Induction and regulation of IL-12-dependent host resistance to Toxoplasma gondii. Immunol Res 27:521-8 (2003) doi:10.1385/IR:27:2-3:521
Bonhomme A et al. Signaling during the invasion of host cells by Toxoplasma gondii. FEMS Microbiol Rev 23:551-61 (1999) doi:10.1111/j.1574-6976.1999.tb00413.x
Laliberte J and Carruthers VB. Host cell manipulation by the human pathogen Toxoplasma gondii. Cell Mol Life Sci 65:1900-15 (2008) doi:10.1007/s00018-008-7556-x
Bogdan C and Rollinghoff M. How do protozoan parasites survive inside macrophages? Parasitol Today 15:22-8 (1999) doi:10.1016/S0169-4758(98)01362-3
Molestina RE and Sinai AP. Host and parasite-derived IKK activities direct distinct temporal phases of NF-kappaB activation and target gene expression following Toxoplasma gondii infection. J Cell Sci 118:5785-96 (2005) doi:10.1242/jcs.02709
